GTP pyrophosphokinase (relA, PA0934); also called (p)ppGpp synthase, ATP:GTP 3'-pyrophosphotransferase, ppGpp synthase I

Organism: Pseudomonas aeruginosa PAO1
General function: Involved in amino acid binding
Specific function: In eubacteria ppGpp (guanosine 3'-diphosphate 5-' diphosphate) is a mediator of the stringent response that coordinates a variety of cellular activities in response to changes in nutritional abundance. This enzyme catalyzes the formation of pppGpp which is then hydrolyzed to form ppGpp

Metabolites:
Adenosine monophosphate; Adenosine triphosphate; Guanosine 3',5'-bis(diphosphate); Guanosine 3'-diphosphate 5'-triphosphate; Guanosine diphosphate; Guanosine triphosphate; Hydrogen ion

Gene Ontology:
Function: amino acid binding; binding; carboxylic acid binding
Process: cellular nitrogen compound metabolic process; guanosine metabolic process; guanosine tetraphosphate metabolic process; metabolic process; nitrogen compound metabolic process; nucleobase, nucleoside and nucleotide metabolic process; nucleobase, nucleoside, nucleotide and nucleic acid metabolic process; nucleoside metabolic process; purine ribonucleoside metabolic process; ribonucleoside metabolic process